Regulon: VSAK1_09283 regulon
Organism: Vibrio angustum S14
Source: RegPrecise 3
Regulator type: Transcription factor
Size: 2 genes in 2 operons
Method: comparative genomics reconstruction; positions are relative to the first gene's start codon
Biological process: Metabolite transport
Regulator family: GntR/MocR
Regulator locus tag: VAS14_21252
Regulog: VSAK1_09283 - Vibrionales

Regulated operons:
- PF01810. Sites: GATTGTCAT-(1)-GTGACAATA at -187 (score 7.7); AATTGTATC-(0)-GGTACAATT at -71 (score 8.5). Genes: PF01810 (VAS14_21247): Transporter, LysE family.
- VSAK1_09283. Sites: AATTGTACC-(0)-GATACAATT at -125 (score 8.5); TATTGTCAC-(1)-ATGACAATC at -10 (score 7.7). Genes: VSAK1_09283 (VAS14_21252): Transcriptional regulator, GntR family.
